Ligand: methysergide
Type: synthetic organic, approved drug

Targets:
5-HT1B receptor [HTR1B] (antagonist; pKi 6.6-7.6; human; PMID 1565658, 8863519)
5-HT1D receptor [HTR1D] (antagonist; pKi 8.4-8.9; human; PMID 1565658, 8967979)
5-ht1e receptor [HTR1E] (antagonist; pKi 6.5-6.8; human; PMID 8863519, 1608964, 8380639, 14744596, 15110837)
5-HT1F receptor [HTR1F] (antagonist; pKi 8.2; human; PMID 15900510, 8380639)
5-HT1F receptor [Htr1f] (antagonist; pIC50 7.8; rat; PMID 8384716)
5-HT2A receptor [Htr2a] (agonist, partial agonist; pKi 7.8; rat; PMID 11104741)
5-HT2A receptor [HTR2A] (antagonist; pKi 8.4; human; PMID 15322733)
5-HT2A receptor [Htr2a] (antagonist; pKi 8.4-9.5; rat; PMID 9655845, 15107597)
5-HT2B receptor [HTR2B] (agonist, partial agonist; pKi 8.0-9.4; human; PMID 15322733, 11104741, 9459568)
5-HT2B receptor [Htr2b] (agonist, partial agonist; pKi 8.2; rat; PMID 8450835)
5-HT2C receptor [Htr2c] (agonist, partial agonist; pKi 8.7; rat; PMID 11104741)
5-HT2C receptor [Htr2c] (antagonist; pKi 9.3; rat; PMID 9282936)
5-HT2C receptor [HTR2C] (antagonist; pKi 8.6-9.1; human; PMID 15322733, 10611640)
5-HT5A receptor [Htr5a] (antagonist; pKi 6.3-7.2; mouse; PMID 8450829, 8549774)
5-HT5A receptor [HTR5A] (antagonist; pKi 7.0; human; PMID 7988681)
5-HT5A receptor [Htr5a] (antagonist; pKi 6.7; rat; PMID 7682702)
5-HT6 receptor [Htr6] (antagonist; pKi 6.4-6.6; rat; PMID 7680751, 9225298, 9798944, 9730917)
5-HT6 receptor [HTR6] (antagonist; pKi 6.5-6.8; human; PMID 8522988, 9730917, 9284367)
5-HT7 receptor [Htr7] (antagonist; pKi 7.9; rat; PMID 8394362)
5-HT7 receptor [Htr7] (antagonist; pKi 7.9; mouse; PMID 8394987)
5-HT7 receptor [HTR7] (antagonist; pKi 7.1-7.8; human; PMID 11414657, 9298538, 8226867)